MNXR164139: protein-lysine 6-oxidase

Reaction: NH4(+) (MNXM729302) + H2O2 (MNXM732620) + a [protein]-(S)-2-amino-5-hydroxy-6-oxohexanoate (MNXM744008) = O2 (MNXM735438) + 5-hydroxy-L-lysine residue (MNXM97704) + H2O (WATER)
Mass and charge balanced.
Compounds:
- NH4(+) (MNXM729302; chebi:28938), H4N, charge 1, SMILES [H][N+]([H])([H])[H]
- H2O2 (MNXM732620; chebi:16240), H2O2, charge 0, SMILES [H]OO[H]
- a [protein]-(S)-2-amino-5-hydroxy-6-oxohexanoate (MNXM744008; metacycM:Protein-2-amino-5-hydroxy-6-oxohexanoate), C6H9NO3*2, charge 0, SMILES [*]N[C@@H](CCC(O)C=O)C([*])=O
- O2 (MNXM735438; chebi:15379), O2, charge 0, SMILES O=O
- 5-hydroxy-L-lysine residue (MNXM97704; chebi:141817), C6H13N2O2*2, charge 1, SMILES [*]N[C@@H](CCC(O)C[NH3+])C([*])=O
- H2O (WATER; mnx:WATER), H2O, charge 0, SMILES [H]O[H]
EC numbers: 1.4.3.13 (protein-lysine 6-oxidase)

The same reaction in each source database:
- MetaCyc RXN-18950: a [protein]-5-hydroxy-L-lysine + dioxygen + H2O => a [protein]-(S)-2-amino-5-hydroxy-6-oxohexanoate + ammonium + hydrogen peroxide
